Pathway figure: Upstream cell signaling pathway of autophagy
Paper: Autophagy: novel applications of nonsteroidal anti‐inflammatory drugs for primary cancer. Chen Yu, et al. Cancer Med. 2018 Feb;7(2):471-484. PMC5806108, Figure 3
Text mining of the figure suggests these Homo sapiens genes: PTEN, TSC2, RHEB, MTOR, TSC1

Caption: Upstream cell signaling pathway of autophagy. Fuchsia: growth factor activates PI3K/AKT/mTOR signaling pathway; dark green: starvation and endoplasmic reticulum stress promote autophagy through AMPK/CaMKK signaling pathway; dark yellow: P53/DRAM signaling pathway; pale green: Ras signaling pathway can not only promote autophagy but also inhibit autophagy; and light blue: various NSAIDs modulate different signaling pathways to promote autophagy.
